Relations of Homo sapiens PHLPP2 in Comparative Toxicogenomics Database, through Pathway Commons
This database curates links between chemicals and genes. Its gene-to-gene pairs are inferred by rule, often only because both genes are linked to the same chemical, so the cited papers may not show a direct effect.

PHLPP2 changes the state of AKT1 [PMID 15808505, 17386267, 30910432].
PHLPP2 has its expression controlled by INS [PMID 28628672]; PPARA [PMID 19710929].
PHLPP2 has its state changed by AQP7 [PMID 11972053, 32406909]; AQP9 [PMID 11972053, 19341753, 32406909]; AS3MT [PMID 28537708, 32406909]; CTSL [PMID 23968587, 32406909]; GSTO1 [PMID 16930657, 32406909]; PNP [PMID 12928150, 19248796, 32406909]; SLCO1B1 [PMID 16479312, 32406909].
PHLPP2 is affected by 17beta-estradiol [PMID 31614463]; 3-isobutyl-1-methyl-7H-xanthine [PMID 28628672]; CGP 52608 [PMID 28238834]; Copper [PMID 30911355]; acetaldehyde [PMID 23416264]; aflatoxin B1 [PMID 27153756]; all-trans-retinoic acid [PMID 33167477]; arecoline [PMID 30910432]; aristolochic acid A [PMID 33212167]; arsenite(3-) [PMID 32406909]; atrazine [PMID 22378314]; benzene [PMID 19162166]; bisphenol F [PMID 28628672]; chelator [PMID 30911355]; cisplatin [PMID 27392435]; cyclosporin A [PMID 27989131]; dexamethasone [PMID 28628672]; formaldehyde [PMID 20655997]; indometacin [PMID 28628672]; lead(0) [PMID 19921347]; paracetamol [PMID 21420995, 26690555]; pirinixic acid [PMID 19710929]; sunitinib [PMID 31533062]; urethane [PMID 28818685]; valproic acid [PMID 23179753, 25979313, 28001369, 29154799].
PHLPP2 is in a complex with G3BP1; RORA.